# PTPRN (protein tyrosine phosphatase receptor type N)

Organism: Homo sapiens
Source: CollecTRI2
Regulator class: candidate transcription cofactor
Content: signed links from curated resources and from text mining of abstracts (ExTRI2); counts in brackets are statements of an increase or a decrease

Activated targets (3):
- CRP (C-reactive protein): ExTRI2; PMID 10615947
- IDE (insulin degrading enzyme): ExTRI2; PMID 19384407
- INS (insulin): ExTRI2 (5 up, 1 down); PMID 18048354, 21935384, 16622421, 18824546, 15596545, 16273344, 12087018

Repressed targets (2):
- CYP27B1 (cytochrome P450 family 27 subfamily B member 1): ExTRI2; PMID 37888206
- IFNG (interferon gamma): ExTRI2; PMID 16572494

Targets with no sign in the literature, given a positive sign by the database's default rules (1):
- ERBB3 (erb-b2 receptor tyrosine kinase 3): ExTRI2; PMID 26513234
